DBP (D-box binding PAR bZIP transcription factor)
Homo sapiens, CollecTRI2

Regulator class: DNA-binding transcription factor
Content: signed links from curated resources and from text mining of abstracts (ExTRI2); counts in brackets are statements of an increase or a decrease

Activated targets (49):
- AQP3 (aquaporin 3 (Gill blood group)): ExTRI2; PMID 31382467
- SP7 (Sp7 transcription factor): ExTRI2; PMID 32830342
- DAB2 (DAB adaptor protein 2): ExTRI2; PMID 20876762
- GCG (glucagon): ExTRI2; PMID 32553153
- PDXK (pyridoxal kinase): ExTRI2; PMID 16257226
- IGF2 (insulin like growth factor 2): ExTRI2; PMID 7659086
- CCL5 (C-C motif chemokine ligand 5): ExTRI2; PMID 29554047
- ALDOB (aldolase, fructose-bisphosphate B): ExTRI2, TRRUST, SIGNOR (3 up, 0 down); PMID 8383844, 8165139
- RUNX2 (RUNX family transcription factor 2): ExTRI2 (2 up, 0 down); PMID 32830342
- CYP2A13 (cytochrome P450 family 2 subfamily A member 13): ExTRI2 (2 up, 0 down); PMID 10490589
- APAF1 (apoptotic peptidase activating factor 1): ExTRI2; PMID 29329300
- PRL (prolactin): ExTRI2; PMID 31244920
- ESR1 (estrogen receptor 1): ExTRI2; PMID 32830342
- CYP7A1 (cytochrome P450 family 7 subfamily A member 1): ExTRI2, TRRUST, SIGNOR, NTNU Curated (8 up, 0 down); PMID 8617210, 17660447, 15066123, 8405996, 14960319, 8182075, 26645046, 1297647
- NOS3 (nitric oxide synthase 3): ExTRI2; PMID 34162983
- ALB (albumin): ExTRI2 (5 up, 0 down); PMID 2331750, 2261643, 1588973, 10643655, 8997490, 1922023, 10198916, 8617210 and 1 more
- PLAT (plasminogen activator, tissue type): ExTRI2, GEREDB; PMID 19574439
- ST6GAL1 (ST6 beta-galactoside alpha-2,6-sialyltransferase 1): TFactS; PMID 1737800
- ELOVL3 (ELOVL fatty acid elongase 3): ExTRI2; PMID 37726091
- BIK (BCL2 interacting killer): ExTRI2; PMID 19219069
- CYP3A4 (cytochrome P450 family 3 subfamily A member 4): ExTRI2, TRRUST, SIGNOR, GEREDB (11 up, 0 down); PMID 18004209, 9204410, 31633069, 37072025, 37403641, 30100984, 26728457
- AFP (alpha fetoprotein): ExTRI2; PMID 7518671
- CYP26A1 (cytochrome P450 family 26 subfamily A member 1): ExTRI2; PMID 26728457
- S100G (S100 calcium binding protein G): ExTRI2; PMID 9916136
- VDR (vitamin D receptor): ExTRI2 (2 up, 0 down); PMID 9625827, 29476020
- CYP24A1 (cytochrome P450 family 24 subfamily A member 1): ExTRI2 (2 up, 0 down); PMID 17056796, 8749328
- CCND1 (cyclin D1): ExTRI2 (2 up, 2 down); PMID 38190139, 31759405
- RARB (retinoic acid receptor beta): ExTRI2; PMID 29329300
- LRP2 (LDL receptor related protein 2): ExTRI2; PMID 20876762
- KISS1 (KiSS-1 metastasis suppressor): ExTRI2; PMID 21458520, 32830342
- GNRH1 (gonadotropin releasing hormone 1): ExTRI2 (2 up, 0 down); PMID 32830342
- PTEN (phosphatase and tensin homolog): ExTRI2; PMID 29329300
- CDKN2A (cyclin dependent kinase inhibitor 2A): ExTRI2, HTRI; PMID 19340300, 29329300
- APC (APC regulator of Wnt signaling pathway): ExTRI2; PMID 29329300
- SLC15A1 (solute carrier family 15 member 1): ExTRI2; PMID 18583459
- S100A10 (S100 calcium binding protein A10): ExTRI2; PMID 27414795
- PPARG (peroxisome proliferator activated receptor gamma): ExTRI2 (3 up, 1 down); PMID 31070057, 20093779, 32816832
- F9 (coagulation factor IX): ExTRI2 (2 up, 0 down); PMID 8075306, 10073576
- CLOCK (clock circadian regulator): ExTRI2 (2 up, 1 down); PMID 10652231, 37647292, 10848603
- BMP4 (bone morphogenetic protein 4): ExTRI2; PMID 32830342
- ADH1A (alcohol dehydrogenase 1A (class I), alpha polypeptide): ExTRI2, TFactS; PMID 1620113
- CYP2E1 (cytochrome P450 family 2 subfamily E member 1): ExTRI2; PMID 7710685
- IGFBP1 (insulin like growth factor binding protein 1): ExTRI2 (3 up, 0 down); PMID 7692852, 8817651
- CXCL3 (C-X-C motif chemokine ligand 3): ExTRI2 (4 up, 0 down); PMID 29554047
- CCL2 (C-C motif chemokine ligand 2): ExTRI2 (3 up, 0 down); PMID 29568121, 29554047
- ADH1B (alcohol dehydrogenase 1B (class I), beta polypeptide): ExTRI2, TFactS; PMID 1620113
- ADH1C (alcohol dehydrogenase 1C (class I), gamma polypeptide): ExTRI2, TFactS; PMID 1620113
- RUNX3 (RUNX family transcription factor 3): ExTRI2; PMID 29329300
- PCNA (proliferating cell nuclear antigen): ExTRI2; PMID 15461258

Repressed targets (8):
- REN (renin): ExTRI2 (0 up, 2 down); PMID 25911112
- CDKN1A (cyclin dependent kinase inhibitor 1A): ExTRI2; PMID 31759405
- CDKN1B (cyclin dependent kinase inhibitor 1B): ExTRI2; PMID 31759405
- IL12A (interleukin 12A): ExTRI2; PMID 17376916
- ARNT (aryl hydrocarbon receptor nuclear translocator): ExTRI2 (2 up, 1 down); PMID 23567972
- REG1A (regenerating family member 1 alpha): ExTRI2 (1 up, 1 down); PMID 30703484
- FN1 (fibronectin 1): ExTRI2; PMID 25911112
- IL9 (interleukin 9): ExTRI2; PMID 36241625

Targets with no sign in the literature, given a positive sign by the database's default rules (30):
- ST6GALNAC3 (ST6 N-acetylgalactosaminide alpha-2,6-sialyltransferase 3): ExTRI2; PMID 24740207
- HMGA2 (high mobility group AT-hook 2): ExTRI2; PMID 34284697
- AQP4 (aquaporin 4): ExTRI2; PMID 19805330
- RBP4 (retinol binding protein 4): ExTRI2; PMID 26564180
- HSD17B4 (hydroxysteroid 17-beta dehydrogenase 4): ExTRI2; PMID 34368026
- EP300 (EP300 lysine acetyltransferase): GEREDB; PMID 10364202
- CYP21A2 (cytochrome P450 family 21 subfamily A member 2): ExTRI2; PMID 20603121
- HMGCR (3-hydroxy-3-methylglutaryl-CoA reductase): ExTRI2; PMID 1297647
- TNF (tumor necrosis factor): ExTRI2; PMID 29568121
- CYP3A7 (cytochrome P450 family 3 subfamily A member 7): ExTRI2; PMID 9204410
- ELAVL2 (ELAV like RNA binding protein 2): ExTRI2; PMID 33564309
- IL6 (interleukin 6): ExTRI2; PMID 26905270
- BAX (BCL2 associated X, apoptosis regulator): ExTRI2; PMID 15461258
- TRIM55 (tripartite motif containing 55): ExTRI2; PMID 29568121
- CDK5R2 (cyclin dependent kinase 5 regulatory subunit 2): ExTRI2; PMID 25630059
- PPIG (peptidylprolyl isomerase G): ExTRI2; PMID 26728457
- SCNN1A (sodium channel epithelial 1 subunit alpha): ExTRI2; PMID 19805330
- AVPR2 (arginine vasopressin receptor 2): ExTRI2; PMID 19805330
- INS (insulin): ExTRI2; PMID 10843180
- FMO5 (flavin containing dimethylaniline monoxygenase 5): ExTRI2; PMID 31515204
- ACKR1 (atypical chemokine receptor 1 (Duffy blood group)): TRRUST; PMID 22122911
- NAMPT (nicotinamide phosphoribosyltransferase): ExTRI2; PMID 25453978
- PGP (phosphoglycolate phosphatase): ExTRI2; PMID 20668054
- BCL2 (BCL2 apoptosis regulator): ExTRI2; PMID 15461258
- CREB3L3 (cAMP responsive element binding protein 3 like 3): ExTRI2; PMID 27507854
- AQP2 (aquaporin 2): ExTRI2; PMID 19805330
- AGT (angiotensinogen): ExTRI2, NTNU Curated; PMID 9790965
- PER2 (period circadian regulator 2): ExTRI2; PMID 23496259
- ABCB1 (ATP binding cassette subfamily B member 1): ExTRI2; PMID 20668054
- FBXW7 (F-box and WD repeat domain containing 7): ExTRI2; PMID 24253377
